Pathway figure: Physical activity alters circulating monocyte features and obese adipose tissue macrophage distinction
Paper: PMC7090203
Candidate Homo sapiens genes, from OCR of the figure and alias matching: IFNG, IRF3, STAT1, IRF4, STAT6, KLF4, CCR2, TLR2, TLR4, CCR5, CCL2, CD14
